Pathway figure: Role for Frizzled and Their Post-Translational Modifications in the Mammalian Central Nervous System
Paper: A Role for Frizzled and Their Post-Translational Modifications in the Mammalian Central Nervous System. Patricia Pascual-Vargas, et al. Front Cell Dev Biol. 2021;9:692888. PMC8369345, F1
Text mining of the figure suggests these Homo sapiens genes: LRP6, RYK, APC, GSK3B, CTNNB1, RHO, CAT
Text mining of the figure suggests these Mus musculus genes: Lrp6, Ryk, Apc, Gsk3b, Ctnnb1, pcp, Rho, Cat

Caption: Wnt signalling pathways. (Top) Canonical or Wnt/β-catenin signalling cascade. In the absence of Wnt ligands or in the presence of secreted antagonists like Dkk1, the destruction complex composed of Axin, APC, GSK3β, and β-catenin promotes the ubiquitination and phosphorylation of β-catenin. In the presence of Wnts, Frizzled (Fzd) and co-receptor LRP5/6 dimerise triggering the recruitment of Dvl to the PM and the assembly of signalosome complex; β-catenin is stabilised and then translocates to the nucleus driving the transcription of Wnt target genes through its interaction with TCF/LEF transcription factors. Activation of the divergent canonical/transcription-independent pathway downstream of GSK3β and independent of β-catenin promotes microtubule remodeling which includes axonal remodeling in neurons, cell growth and mitosis in dividing cells, and the maturation of germ cells. Cysteine-rich domain (CRD), conserved KTXXXW Dvl-binding motif, and distal PDZ-binding motifs on Fzd are shown. In the planar cell polarity (PCP) pathway, Wnt binding to Fzd results in the activation of the GTPases Rho and Rac and their effectors ROCK and JNK, respectively, leading to cytoskeletal reorganisation. Activation of the Wnt/Ca2+, another β-catenin-independent pathway, results in the release of Ca2+ from the endoplasmic reticulum (ER), which activates the protein kinases CAMKII and PKC. This pathway triggers downstream events that include the activation of transcription factors NFκB and CREB and the transcription of downstream regulator genes. Created with BioRender.com.
